Hematopoietic cell differentiation enabled by gpr171 Drer
Organism: Danio rerio
Type: Gene Ontology causal activity model
Gene products: gpr171

Activities:
1. activity of gpr171 [mutant phenotype: PMID 41576080]
   is causally upstream of or within hematopoietic stem cell differentiation [mutant phenotype: PMID 41576080]